RHEA:75191: 2-dehydro-3-deoxy-L-fuconate 4-dehydrogenase

Enzyme classification: EC 1.1.1.434, 2-dehydro-3-deoxy-L-fuconate 4-dehydrogenase
Equation: 2-dehydro-3-deoxy-L-fuconate + NAD(+) = 2,4-didehydro-3-deoxy-L-rhamnonate + NADH + H(+)
Participants:
- 2-dehydro-3-deoxy-L-fuconate: CHEBI:37448; formula C6H9O5, charge -1; SMILES C[C@H](O)[C@@H](O)CC(=O)C(=O)[O-]
- NAD(+) [NAD(1−)]: CHEBI:57540; formula C21H26N7O14P2, charge -1; SMILES NC(=O)c1ccc[n+]([C@@H]2O[C@H](COP(=O)([O-])OP(=O)([O-])OC[C@H]3O[C@@H](n4cnc5c(N)ncnc54)[C@H](O)[C@@H]3O)[C@@H](O)[C@H]2O)c1
- 2,4-didehydro-3-deoxy-L-rhamnonate: CHEBI:131847; formula C6H7O5, charge -1; SMILES C[C@H](O)C(=O)CC(=O)C(=O)[O-]
- NADH [NADH(2−)]: CHEBI:57945; formula C21H27N7O14P2, charge -2; SMILES NC(=O)C1=CN([C@@H]2O[C@H](COP(=O)([O-])OP(=O)([O-])OC[C@H]3O[C@@H](n4cnc5c(N)ncnc54)[C@H](O)[C@@H]3O)[C@@H](O)[C@H]2O)C=CC1
- H(+) [hydron]: CHEBI:15378; formula H, charge 1; SMILES [H+]
Reaction SMILES (left to right): C[C@H](O)[C@@H](O)CC(=O)C(=O)[O-].NC(=O)C1=CC=C[N+]([C@@H]2O[C@H](COP(=O)([O-])OP(=O)([O-])OC[C@H]3O[C@@H](N4C=NC5=C4N=CN=C5N)[C@H](O)[C@@H]3O)[C@@H](O)[C@H]2O)=C1>>C[C@H](O)C(=O)CC(=O)C(=O)[O-].NC(=O)C1=CN([C@@H]2O[C@H](COP(=O)([O-])OP(=O)([O-])OC[C@H]3O[C@@H](N4C=NC5=C4N=CN=C5N)[C@H](O)[C@@H]3O)[C@@H](O)[C@H]2O)C=CC1.[H+]
Status: approved, chemically balanced.
Cross-references: MetaCyc RXN-22641; KEGG R10690

Enzymes curated in Swiss-Prot (2 proteins, 2 organisms):
- Herbaspirillum huttiense subsp. putei (strain ATCC 14670 / DSM 10281 / JCM 21423 / CCUG 20333 / IAM 15032 / NBRC 102521 / NCIMB 9462 / 266): C785_RS13675, 2-dehydro-3-deoxy-D-arabinonate/2-dehydro-3-deoxy-L-fuconate 4-dehydrogenase (P0DY78; experimental; PMID:30655589)
- Xanthomonas campestris pv. campestris (strain ATCC 33913 / DSM 3586 / NCPPB 528 / LMG 568 / P 25): XCC4067, 2-dehydro-3-deoxy-L-fuconate 4-dehydrogenase (Q8P3K4; physiological direction left-to-right; experimental; PMID:17144652)

Literature: PMID:17144652
